A pathway in Homo sapiens.

Steps of the pathway (the order is not curated; it follows the arrows of the diagram):
1. Glucose leads to SLC2A1
2. SLC2A1 leads to GCG
3. GCG leads to GLP-1 (catalysed by PCSK1)
4. GLP-1 leads to GLP1R
5. GLP1R leads to INS
6. INS -> Insulin (transcription/translation)
7. Amino acid stimulates GCG (inhibited by Glucose)
8. GCG leads to Glucagon (catalysed by PCSK2)
9. Glucagon leads to GLP1R
10. [GLP-1 from intestine] leads to GLP-1

Gene products (6): PCSK1, PCSK2, INS, GLP1R, GCG, SLC2A1

Small molecules: Glucose (ChEBI 17234), Amino acid (ChEBI 33709)

This is the pathway: GLP-1 from intestine and pancreas and role in glucose homeostasis
Organism: Homo sapiens. WikiPathways WP5452.
Classified as: glucagon-like peptide-1 signaling pathway; glucagon biosynthetic pathway; glucagon secretion pathway; glucagon signaling pathway; type B pancreatic cell; insulin secreting cell; pancreatic A cell; insulin secretion pathway

Pathway of how GLP-1 produced in alpha cells in the pancreas may contribute to insulin secretion, in addition to GLP-1 from intestine.  Based on Figure 4 in https://www.ncbi.nlm.nih.gov/pmc/articles/PMC9190119.

Linked pathways: GLP-1 from intestine
Diagram labels: Alpha cell; Pancreatic islet; Beta cell
References:
- Davis EM et al. (2020) Glucagon-like peptide-1: Actions and influence on pancreatic hormone function Comprehensive Physiology. PMID 32163198